PTC-209
Mus musculus, Comparative Toxicogenomics Database, MeSH C586999

PTC-209 results in decreased expression of mRNA:
- Bmi1, Ctnnb1, Gsk3b (PMID 39608515)
- Col1a1, Col1a2 (PMID 31023824)

PTC-209 results in decreased expression of protein:
- Bmi1, Ctnnb1, Gsk3b, Trp53 (PMID 39608515)

PTC-209 results in increased expression of mRNA:
- Myh6, Ryr2, Tnnt2 (PMID 31023824)
- Trp53 (PMID 39608515)

Interactions in context:
- [IGF1 protein co-treated with MM-589 co-treated with A-83-01 co-treated with PTC-209] results in increased expression of ACTA1 mRNA (PMID 31023824)
- [IGF1 protein co-treated with MM-589 co-treated with A-83-01 co-treated with PTC-209] results in increased expression of ACTN2 mRNA (PMID 31023824)
- [IGF1 protein co-treated with MM-589 co-treated with A-83-01 co-treated with PTC-209] results in increased expression of ACTN2 protein (PMID 31023824)
- [IGF1 protein co-treated with MM-589 co-treated with PTC-209] results in increased expression of ACTN2 mRNA (PMID 31023824)
- [IGF1 protein co-treated with PTC-209 co-treated with A-83-01] results in increased expression of ACTN2 mRNA (PMID 31023824)
- [PTC-209 co-treated with A-83-01 co-treated with MM-589] results in increased expression of ACTN2 mRNA (PMID 31023824)
- [IGF1 protein co-treated with MM-589 co-treated with A-83-01 co-treated with PTC-209] results in decreased expression of ADGRE1 mRNA (PMID 31023824)
- [IGF1 protein co-treated with MM-589 co-treated with A-83-01 co-treated with PTC-209] results in decreased expression of ALOX5AP mRNA (PMID 31023824)
- [IGF1 protein co-treated with MM-589 co-treated with A-83-01 co-treated with PTC-209] results in decreased expression of APBB2 mRNA (PMID 31023824)
- [IGF1 protein co-treated with MM-589 co-treated with A-83-01 co-treated with PTC-209] results in decreased expression of APLP1 mRNA (PMID 31023824)
- [IGF1 protein co-treated with MM-589 co-treated with A-83-01 co-treated with PTC-209] results in decreased expression of APOBEC1 mRNA (PMID 31023824)
- [IGF1 protein co-treated with MM-589 co-treated with A-83-01 co-treated with PTC-209] results in increased expression of ATF3 mRNA (PMID 31023824)
- Lithium Chloride promotes the reaction [PTC-209 inhibits the reaction [Cisplatin results in increased expression of BMI1 mRNA]] (PMID 39608515)
- PTC-209 inhibits the reaction [Cisplatin results in increased expression of BMI1 mRNA] (PMID 39608515)
- PTC-209 promotes the reaction [Cisplatin results in decreased expression of BMI1 protein] (PMID 39608515)
- [IGF1 protein co-treated with MM-589 co-treated with A-83-01 co-treated with PTC-209] results in decreased expression of BMP4 mRNA (PMID 31023824)
- [IGF1 protein co-treated with MM-589 co-treated with A-83-01 co-treated with PTC-209] results in decreased expression of C1QA mRNA (PMID 31023824)
- [IGF1 protein co-treated with MM-589 co-treated with A-83-01 co-treated with PTC-209] results in decreased expression of C1QB mRNA (PMID 31023824)
- [IGF1 protein co-treated with MM-589 co-treated with A-83-01 co-treated with PTC-209] results in decreased expression of C1QC mRNA (PMID 31023824)
- [IGF1 protein co-treated with MM-589 co-treated with A-83-01 co-treated with PTC-209] results in decreased expression of C5AR1 mRNA (PMID 31023824)
- [IGF1 protein co-treated with MM-589 co-treated with A-83-01 co-treated with PTC-209] results in increased expression of CACNA1A mRNA (PMID 31023824)
- [IGF1 protein co-treated with MM-589 co-treated with A-83-01 co-treated with PTC-209] results in increased expression of CAP2 mRNA (PMID 31023824)
- [IGF1 protein co-treated with MM-589 co-treated with A-83-01 co-treated with PTC-209] results in increased expression of CASQ2 mRNA (PMID 31023824)
- [IGF1 protein co-treated with MM-589 co-treated with A-83-01 co-treated with PTC-209] results in decreased expression of CCDC80 mRNA (PMID 31023824)
- [IGF1 protein co-treated with MM-589 co-treated with A-83-01 co-treated with PTC-209] results in decreased expression of CCL17 mRNA (PMID 31023824)
- [IGF1 protein co-treated with MM-589 co-treated with A-83-01 co-treated with PTC-209] results in decreased expression of CCL2 mRNA (PMID 31023824)
- [IGF1 protein co-treated with MM-589 co-treated with A-83-01 co-treated with PTC-209] results in decreased expression of CCL3 mRNA (PMID 31023824)
- [IGF1 protein co-treated with MM-589 co-treated with A-83-01 co-treated with PTC-209] results in decreased expression of CCL6 mRNA (PMID 31023824)
- [IGF1 protein co-treated with MM-589 co-treated with A-83-01 co-treated with PTC-209] results in decreased expression of CCL9 mRNA (PMID 31023824)
- [IGF1 protein co-treated with MM-589 co-treated with A-83-01 co-treated with PTC-209] results in decreased expression of CCN2 mRNA (PMID 31023824)
- [IGF1 protein co-treated with MM-589 co-treated with A-83-01 co-treated with PTC-209] results in decreased expression of CCR1 mRNA (PMID 31023824)
- [IGF1 protein co-treated with MM-589 co-treated with A-83-01 co-treated with PTC-209] results in decreased expression of CCR5 mRNA (PMID 31023824)
- [IGF1 protein co-treated with MM-589 co-treated with A-83-01 co-treated with PTC-209] results in decreased expression of CD200 mRNA (PMID 31023824)
- [IGF1 protein co-treated with MM-589 co-treated with A-83-01 co-treated with PTC-209] results in increased expression of CGNL1 mRNA (PMID 31023824)
- [IGF1 protein co-treated with MM-589 co-treated with A-83-01 co-treated with PTC-209] results in decreased expression of CLEC4N mRNA (PMID 31023824)
- [IGF1 protein co-treated with MM-589 co-treated with A-83-01 co-treated with PTC-209] results in increased expression of CLIC5 mRNA (PMID 31023824)
- [IGF1 protein co-treated with MM-589 co-treated with A-83-01 co-treated with PTC-209] results in increased expression of COBL mRNA (PMID 31023824)
- [IGF1 protein co-treated with MM-589 co-treated with A-83-01 co-treated with PTC-209] results in decreased expression of COL10A1 mRNA (PMID 31023824)
- [IGF1 protein co-treated with MM-589 co-treated with A-83-01 co-treated with PTC-209] results in decreased expression of COL11A1 mRNA (PMID 31023824)
- [IGF1 protein co-treated with MM-589 co-treated with A-83-01 co-treated with PTC-209] results in decreased expression of COL15A1 mRNA (PMID 31023824)
- [IGF1 protein co-treated with MM-589 co-treated with A-83-01 co-treated with PTC-209] results in decreased expression of COL16A1 mRNA (PMID 31023824)
- [IGF1 protein co-treated with MM-589 co-treated with A-83-01 co-treated with PTC-209] results in decreased expression of COL1A1 mRNA (PMID 31023824)
- [IGF1 protein co-treated with MM-589 co-treated with PTC-209] results in decreased expression of COL1A1 mRNA (PMID 31023824)
- [IGF1 protein co-treated with PTC-209 co-treated with A-83-01] results in decreased expression of COL1A1 mRNA (PMID 31023824)
- [PTC-209 co-treated with A-83-01 co-treated with MM-589] results in decreased expression of COL1A1 mRNA (PMID 31023824)
- [IGF1 protein co-treated with MM-589 co-treated with A-83-01 co-treated with PTC-209] results in decreased expression of COL1A2 mRNA (PMID 31023824)
- [IGF1 protein co-treated with MM-589 co-treated with PTC-209] results in decreased expression of COL1A2 mRNA (PMID 31023824)
- [IGF1 protein co-treated with PTC-209 co-treated with A-83-01] results in decreased expression of COL1A2 mRNA (PMID 31023824)
- [PTC-209 co-treated with A-83-01 co-treated with MM-589] results in decreased expression of COL1A2 mRNA (PMID 31023824)
- [IGF1 protein co-treated with MM-589 co-treated with A-83-01 co-treated with PTC-209] results in decreased expression of COL2A1 mRNA (PMID 31023824)
- [IGF1 protein co-treated with MM-589 co-treated with A-83-01 co-treated with PTC-209] results in decreased expression of COL3A1 mRNA (PMID 31023824)
- [IGF1 protein co-treated with MM-589 co-treated with A-83-01 co-treated with PTC-209] results in decreased expression of COL5A1 mRNA (PMID 31023824)
- [IGF1 protein co-treated with MM-589 co-treated with A-83-01 co-treated with PTC-209] results in decreased expression of COL5A2 mRNA (PMID 31023824)
- [IGF1 protein co-treated with MM-589 co-treated with A-83-01 co-treated with PTC-209] results in decreased expression of COL6A1 mRNA (PMID 31023824)
- [IGF1 protein co-treated with MM-589 co-treated with A-83-01 co-treated with PTC-209] results in decreased expression of COMP mRNA (PMID 31023824)
- [IGF1 protein co-treated with MM-589 co-treated with A-83-01 co-treated with PTC-209] results in decreased expression of CORO1A mRNA (PMID 31023824)
- [IGF1 protein co-treated with MM-589 co-treated with A-83-01 co-treated with PTC-209] results in increased expression of CRYAB mRNA (PMID 31023824)
- [IGF1 protein co-treated with MM-589 co-treated with A-83-01 co-treated with PTC-209] results in decreased expression of CTLA2A mRNA (PMID 31023824)
- Lithium Chloride inhibits the reaction [PTC-209 inhibits the reaction [Cisplatin results in increased expression of CTNNB1 mRNA]] (PMID 39608515)
- PTC-209 inhibits the reaction [Cisplatin results in increased expression of CTNNB1 mRNA] (PMID 39608515)
- PTC-209 promotes the reaction [Cisplatin results in decreased expression of CTNNB1 protein] (PMID 39608515)
- [IGF1 protein co-treated with MM-589 co-treated with A-83-01 co-treated with PTC-209] results in decreased expression of CTSS mRNA (PMID 31023824)
- [IGF1 protein co-treated with MM-589 co-treated with A-83-01 co-treated with PTC-209] results in decreased expression of ELN mRNA (PMID 31023824)
- [IGF1 protein co-treated with MM-589 co-treated with A-83-01 co-treated with PTC-209] results in decreased expression of FBLN1 mRNA (PMID 31023824)
- [IGF1 protein co-treated with MM-589 co-treated with A-83-01 co-treated with PTC-209] results in decreased expression of FBLN2 mRNA (PMID 31023824)
- [IGF1 protein co-treated with MM-589 co-treated with A-83-01 co-treated with PTC-209] results in decreased expression of FBLN5 mRNA (PMID 31023824)
- [IGF1 protein co-treated with MM-589 co-treated with A-83-01 co-treated with PTC-209] results in decreased expression of FCER1G mRNA (PMID 31023824)
- [IGF1 protein co-treated with MM-589 co-treated with A-83-01 co-treated with PTC-209] results in decreased expression of FCGR3 mRNA (PMID 31023824)
- [IGF1 protein co-treated with MM-589 co-treated with A-83-01 co-treated with PTC-209] results in increased expression of FGF23 mRNA (PMID 31023824)
- [IGF1 protein co-treated with MM-589 co-treated with A-83-01 co-treated with PTC-209] results in increased expression of FHOD3 mRNA (PMID 31023824)
- [IGF1 protein co-treated with MM-589 co-treated with A-83-01 co-treated with PTC-209] results in decreased expression of GPI1 mRNA (PMID 31023824)
- Lithium Chloride promotes the reaction [PTC-209 inhibits the reaction [Cisplatin results in increased expression of GSK3B mRNA]] (PMID 39608515)
- PTC-209 inhibits the reaction [Cisplatin results in increased expression of GSK3B mRNA] (PMID 39608515)
- [IGF1 protein co-treated with MM-589 co-treated with A-83-01 co-treated with PTC-209] results in increased expression of HOPX mRNA (PMID 31023824)
- [IGF1 protein co-treated with MM-589 co-treated with A-83-01 co-treated with PTC-209] results in decreased expression of IGF1 mRNA (PMID 31023824, 31023824)
- [IGF1 protein co-treated with MM-589 co-treated with A-83-01 co-treated with PTC-209] results in decreased expression of IGFBP2 mRNA (PMID 31023824)
- [IGF1 protein co-treated with MM-589 co-treated with A-83-01 co-treated with PTC-209] results in decreased expression of IL1RN mRNA (PMID 31023824)
- [IGF1 protein co-treated with MM-589 co-treated with A-83-01 co-treated with PTC-209] results in decreased expression of IL4RA mRNA (PMID 31023824)
- [IGF1 protein co-treated with MM-589 co-treated with A-83-01 co-treated with PTC-209] results in decreased expression of IL6 mRNA (PMID 31023824)
- [IGF1 protein co-treated with MM-589 co-treated with A-83-01 co-treated with PTC-209] results in decreased expression of LCP1 mRNA (PMID 31023824)
- [IGF1 protein co-treated with MM-589 co-treated with A-83-01 co-treated with PTC-209] results in decreased expression of LOXL2 mRNA (PMID 31023824)
- [IGF1 protein co-treated with MM-589 co-treated with A-83-01 co-treated with PTC-209] results in decreased expression of LOXL3 mRNA (PMID 31023824)
- [IGF1 protein co-treated with MM-589 co-treated with A-83-01 co-treated with PTC-209] results in decreased expression of LOX mRNA (PMID 31023824)
- [IGF1 protein co-treated with MM-589 co-treated with A-83-01 co-treated with PTC-209] results in decreased expression of LTBP1 mRNA (PMID 31023824)
- [IGF1 protein co-treated with MM-589 co-treated with A-83-01 co-treated with PTC-209] results in decreased expression of MFAP2 mRNA (PMID 31023824)
- [IGF1 protein co-treated with MM-589 co-treated with A-83-01 co-treated with PTC-209] results in decreased expression of MFAP4 mRNA (PMID 31023824)
- [IGF1 protein co-treated with MM-589 co-treated with A-83-01 co-treated with PTC-209] results in decreased expression of MMP16 mRNA (PMID 31023824)
- [IGF1 protein co-treated with MM-589 co-treated with A-83-01 co-treated with PTC-209] results in decreased expression of MMP2 mRNA (PMID 31023824)
- [IGF1 protein co-treated with MM-589 co-treated with A-83-01 co-treated with PTC-209] results in decreased expression of MMP9 mRNA (PMID 31023824)
- [IGF1 protein co-treated with MM-589 co-treated with A-83-01 co-treated with PTC-209] results in decreased expression of MRC1 mRNA (PMID 31023824)
- [IGF1 protein co-treated with MM-589 co-treated with A-83-01 co-treated with PTC-209] results in decreased expression of NCF1 mRNA (PMID 31023824)
- [IGF1 protein co-treated with MM-589 co-treated with A-83-01 co-treated with PTC-209] results in decreased expression of OLFML2B mRNA (PMID 31023824)
- [IGF1 protein co-treated with MM-589 co-treated with A-83-01 co-treated with PTC-209] results in decreased expression of PDGFRA mRNA (PMID 31023824)
- [IGF1 protein co-treated with MM-589 co-treated with A-83-01 co-treated with PTC-209] results in decreased expression of PF4 mRNA (PMID 31023824)
- [IGF1 protein co-treated with MM-589 co-treated with A-83-01 co-treated with PTC-209] results in decreased expression of PLA2G7 mRNA (PMID 31023824)
- [IGF1 protein co-treated with MM-589 co-treated with A-83-01 co-treated with PTC-209] results in decreased expression of PLOD2 mRNA (PMID 31023824)
- [IGF1 protein co-treated with MM-589 co-treated with A-83-01 co-treated with PTC-209] results in decreased expression of POSTN mRNA (PMID 31023824)
- [IGF1 protein co-treated with MM-589 co-treated with A-83-01 co-treated with PTC-209] results in decreased expression of PTGS2 mRNA (PMID 31023824)
- [IGF1 protein co-treated with MM-589 co-treated with A-83-01 co-treated with PTC-209] results in decreased expression of RTP4 mRNA (PMID 31023824)
- [IGF1 protein co-treated with MM-589 co-treated with A-83-01 co-treated with PTC-209] results in decreased expression of SCX mRNA (PMID 31023824)
- [IGF1 protein co-treated with MM-589 co-treated with A-83-01 co-treated with PTC-209] results in decreased expression of SDC1 mRNA (PMID 31023824)
- [IGF1 protein co-treated with MM-589 co-treated with A-83-01 co-treated with PTC-209] results in decreased expression of SERPINE1 mRNA (PMID 31023824)
- [IGF1 protein co-treated with MM-589 co-treated with A-83-01 co-treated with PTC-209] results in decreased expression of SSC5D mRNA (PMID 31023824)
- [IGF1 protein co-treated with MM-589 co-treated with A-83-01 co-treated with PTC-209] results in decreased expression of SULF1 mRNA (PMID 31023824)
- [IGF1 protein co-treated with MM-589 co-treated with A-83-01 co-treated with PTC-209] results in decreased expression of TNF mRNA (PMID 31023824)
- [IGF1 protein co-treated with MM-589 co-treated with A-83-01 co-treated with PTC-209] results in decreased expression of TNFRSF11B mRNA (PMID 31023824)
- [IGF1 protein co-treated with MM-589 co-treated with A-83-01 co-treated with PTC-209] results in decreased expression of TREM2 mRNA (PMID 31023824)
- [IGF1 protein co-treated with MM-589 co-treated with A-83-01 co-treated with PTC-209] results in decreased expression of TYROBP mRNA (PMID 31023824)
- [IGF1 protein co-treated with MM-589 co-treated with A-83-01 co-treated with PTC-209] results in decreased expression of UNC93B1 mRNA (PMID 31023824)
- [IGF1 protein co-treated with MM-589 co-treated with A-83-01 co-treated with PTC-209] results in increased expression of IGFBP5 mRNA (PMID 31023824)
- [IGF1 protein co-treated with MM-589 co-treated with A-83-01 co-treated with PTC-209] results in increased expression of KCNC4 mRNA (PMID 31023824)
- [IGF1 protein co-treated with MM-589 co-treated with A-83-01 co-treated with PTC-209] results in increased expression of KCNJ5 mRNA (PMID 31023824)
- [IGF1 protein co-treated with MM-589 co-treated with A-83-01 co-treated with PTC-209] results in increased expression of MYH4 mRNA (PMID 31023824)
- [IGF1 protein co-treated with MM-589 co-treated with A-83-01 co-treated with PTC-209] results in increased expression of MYH6 mRNA (PMID 31023824)
- [IGF1 protein co-treated with MM-589 co-treated with A-83-01 co-treated with PTC-209] results in increased expression of MYH7 mRNA (PMID 31023824)
- [IGF1 protein co-treated with MM-589 co-treated with A-83-01 co-treated with PTC-209] results in increased expression of MYH8 mRNA (PMID 31023824)
- [IGF1 protein co-treated with MM-589 co-treated with A-83-01 co-treated with PTC-209] results in increased expression of MYL1 mRNA (PMID 31023824)
- [IGF1 protein co-treated with MM-589 co-treated with A-83-01 co-treated with PTC-209] results in increased expression of NPPB mRNA (PMID 31023824)
- [IGF1 protein co-treated with MM-589 co-treated with A-83-01 co-treated with PTC-209] results in increased expression of PGAM2 mRNA (PMID 31023824)
- [IGF1 protein co-treated with MM-589 co-treated with A-83-01 co-treated with PTC-209] results in increased expression of PKP2 mRNA (PMID 31023824)
- [IGF1 protein co-treated with MM-589 co-treated with A-83-01 co-treated with PTC-209] results in increased expression of RAB3B mRNA (PMID 31023824)
- [IGF1 protein co-treated with MM-589 co-treated with A-83-01 co-treated with PTC-209] results in increased expression of RND1 mRNA (PMID 31023824)
- [IGF1 protein co-treated with MM-589 co-treated with A-83-01 co-treated with PTC-209] results in increased expression of RYR2 mRNA (PMID 31023824)
- [IGF1 protein co-treated with MM-589 co-treated with A-83-01 co-treated with PTC-209] results in increased expression of SMPX mRNA (PMID 31023824)
- [IGF1 protein co-treated with MM-589 co-treated with A-83-01 co-treated with PTC-209] results in increased expression of SNTA1 mRNA (PMID 31023824)
- [IGF1 protein co-treated with MM-589 co-treated with A-83-01 co-treated with PTC-209] results in increased expression of SORT1 mRNA (PMID 31023824)
- [IGF1 protein co-treated with MM-589 co-treated with A-83-01 co-treated with PTC-209] results in increased expression of TCAP mRNA (PMID 31023824)
- [IGF1 protein co-treated with MM-589 co-treated with A-83-01 co-treated with PTC-209] results in increased expression of THY1 mRNA (PMID 31023824)
- [IGF1 protein co-treated with MM-589 co-treated with A-83-01 co-treated with PTC-209] results in increased expression of TNNC1 mRNA (PMID 31023824)
- [IGF1 protein co-treated with MM-589 co-treated with A-83-01 co-treated with PTC-209] results in increased expression of TNNI3 mRNA (PMID 31023824)
- [IGF1 protein co-treated with MM-589 co-treated with A-83-01 co-treated with PTC-209] results in increased expression of TNNT2 mRNA (PMID 31023824)
- [IGF1 protein co-treated with MM-589 co-treated with A-83-01 co-treated with PTC-209] results in increased expression of TNNT2 protein (PMID 31023824)
- [IGF1 protein co-treated with MM-589 co-treated with A-83-01 co-treated with PTC-209] results in increased expression of TRDN mRNA (PMID 31023824)
- [IGF1 protein co-treated with MM-589 co-treated with A-83-01 co-treated with PTC-209] results in increased expression of USP2 mRNA (PMID 31023824)
- [IGF1 protein co-treated with MM-589 co-treated with A-83-01 co-treated with PTC-209] results in increased expression of WNK4 mRNA (PMID 31023824)
- [IGF1 protein co-treated with MM-589 co-treated with PTC-209] results in increased expression of MYH6 mRNA (PMID 31023824)
- [IGF1 protein co-treated with MM-589 co-treated with PTC-209] results in increased expression of RYR2 mRNA (PMID 31023824)
- [IGF1 protein co-treated with MM-589 co-treated with PTC-209] results in increased expression of TNNT2 mRNA (PMID 31023824)
- [IGF1 protein co-treated with PTC-209 co-treated with A-83-01] results in increased expression of MYH6 mRNA (PMID 31023824)
- [IGF1 protein co-treated with PTC-209 co-treated with A-83-01] results in increased expression of RYR2 mRNA (PMID 31023824)
- [IGF1 protein co-treated with PTC-209 co-treated with A-83-01] results in increased expression of TNNT2 mRNA (PMID 31023824)
- [PTC-209 co-treated with A-83-01 co-treated with MM-589] results in increased expression of MYH6 mRNA (PMID 31023824)
- [PTC-209 co-treated with A-83-01 co-treated with MM-589] results in increased expression of RYR2 mRNA (PMID 31023824)
- [PTC-209 co-treated with A-83-01 co-treated with MM-589] results in increased expression of TNNT2 mRNA (PMID 31023824)
- Lithium Chloride promotes the reaction [PTC-209 promotes the reaction [Cisplatin results in increased expression of TRP53 mRNA]] (PMID 39608515)
- PTC-209 inhibits the reaction [Cisplatin results in increased expression of TRP53 protein] (PMID 39608515)
- PTC-209 promotes the reaction [Cisplatin results in increased expression of TRP53 mRNA] (PMID 39608515)

Effects on cell and tissue processes:
- [Cisplatin co-treated with PTC-209] results in increased apoptotic process, in Organ of Corti, Cell Line, Transformed (PMID 39608515)
- PTC-209 results in increased apoptotic process, in Organ of Corti, Cell Line, Transformed (PMID 39608515)
- PTC-209 results in decreased cellular metabolic process, in Organ of Corti, Cell Line, Transformed (PMID 39608515)
- [IGF1 protein co-treated with MM-589 co-treated with A-83-01 co-treated with PTC-209] inhibits the reaction [[CCL3 protein co-treated with CCL6 protein co-treated with CCL17 protein] results in increased negative regulation of cardiac muscle cell differentiation], in Heart, Fibroblasts, Cells, Cultured (PMID 31023824)
- [IGF1 protein co-treated with MM-589 co-treated with A-83-01 co-treated with PTC-209] results in increased positive regulation of calcium-mediated signaling, in Heart, Fibroblasts, Cells, Cultured (PMID 31023824)
- [IGF1 protein co-treated with MM-589 co-treated with A-83-01 co-treated with PTC-209] results in increased positive regulation of cardiac muscle cell contraction, in Heart, Fibroblasts, Cells, Cultured (PMID 31023824)
- [IGF1 protein co-treated with A-83-01 co-treated with PTC-209] results in increased positive regulation of cardiac muscle cell differentiation, in Embryo, Mammalian, Fibroblasts, Cells, Cultured (PMID 31023824)
- [IGF1 protein co-treated with MM-589 co-treated with A-83-01 co-treated with PTC-209] results in increased positive regulation of cardiac muscle cell differentiation, in Embryo, Mammalian, Fibroblasts, Cells, Cultured (PMID 31023824)
- [IGF1 protein co-treated with MM-589 co-treated with A-83-01 co-treated with PTC-209] results in increased positive regulation of cardiac muscle cell differentiation, in Heart, Fibroblasts, Cells, Cultured (PMID 31023824)
- [IGF1 protein co-treated with MM-589 co-treated with PTC-209] results in increased positive regulation of cardiac muscle cell differentiation, in Embryo, Mammalian, Fibroblasts, Cells, Cultured (PMID 31023824)
- [MM-589 co-treated with A-83-01 co-treated with PTC-209] results in increased positive regulation of cardiac muscle cell differentiation, in Embryo, Mammalian, Fibroblasts, Cells, Cultured (PMID 31023824)
- PTC-209 results in increased positive regulation of cardiac muscle cell differentiation, in Embryo, Mammalian, Fibroblasts, Cells, Cultured (PMID 31023824)
- [IGF1 protein co-treated with MM-589 co-treated with A-83-01 co-treated with PTC-209] results in increased positive regulation of sarcomere organization, in Embryo, Mammalian, Fibroblasts, Cells, Cultured (PMID 31023824)
